# acylagmatine amidase
EC 3.5.1.40
Class: Hydrolases > Acting on carbon-nitrogen bonds, other than peptide bonds > In linear amides
Systematic name: benzoylagmatine amidohydrolase
Also called: acylagmatine amidohydrolase; acylagmatine deacylase

Reaction:
  benzoylagmatine + H2O = benzoate + agmatine

Reactions in KEGG:
  Benzoylagmatine + H2O <=> Benzoate + Agmatine (R01425)

Substrates:
  benzoylagmatine; H2O

Products:
  benzoate; agmatine

Comment:
  Also acts on acetylagmatine, propanoylagmatine and bleomycin B2

History:
  EC 3.5.1.40 created 1976

References:
  Umezawa H et al. Letter: Preparation of bleomycinic acid: hydrolysis of bleomycin B2 by a Fusarium acylagmatine amidohydrolase. J Antibiot (Tokyo) 26:117-9 (1973) PMID:4131159
